One subsystem of OptFlux repository model iJW145, a genome-scale metabolic model of Mycoplasmoides pneumoniae M129: 1 reaction.
The model file names no subsystems; reactions are grouped by the subsystem or pathway that their identifiers have in BiGG, VMH, KEGG or MetaCyc, so a group may be only a fragment of its pathway.

- ATP + Pyridoxal -> H+ + ADP + Pyridoxal phosphate in the cytosol. ATP:pyridoxal 5'-phosphotransferase, no gene assigned.

Subsystem: Vitamin B6 metabolism